One subsystem of Curated model of A. baumannii ATCC 19606 (BioModels MODEL2406250008), a genome-scale metabolic model of Acinetobacter baumannii ATCC 19606 = CIP 70.34 = JCM 6841: 4 reactions and 6 genes.

reaction | equation | compartment | EC | gene rule | PMID
3-fluorobenzoate,NADH:oxygen oxidoreductase (1,2-hydroxylating) | NADH + Oxygen + H+ + 3-Fluorobenzoate ⇌ NAD+ + 3-Fluorocyclohexadiene-cis,cis-1,2-diol-1-carboxylate | cytoplasm | 1.14.12.10 | PROKKA_03468 and PROKKA_03467 and PROKKA_03469 | -
3-fluorocyclohexadiene-cis,cis-1,2-diol-1-carboxylate:NAD+oxidoreductase (decarboxylating) | NAD+ + 3-Fluorocyclohexadiene-cis,cis-1,2-diol-1-carboxylate ⇌ NADH + CO2 + H+ + 3-Fluorocatechol | cytoplasm | 1.3.1.25 | PROKKA_03466 | -
3-fluorocatechol:oxygen 1,2-oxidoreductase | Oxygen + 3-Fluorocatechol ⇌ 2-Fluoro-cis,cis-muconate | cytoplasm | 1.13.11.1 | PROKKA_02785 | -
5-fluoromuconolactone lactonohydrolase | H2O + 5-Fluoromuconolactone ⇌ 2-Maleylacetate + Hydrofluoric acid | cytoplasm | 3.1.1.45 | PROKKA_02933 | -

Genes: PROKKA_03468, PROKKA_03467, PROKKA_03469, PROKKA_03466, PROKKA_02785, PROKKA_02933

Subsystem: Fluorobenzoate degradation; rn01120 Microbial metabolism in diverse environments